Nucleotide-sugar metabolism in Streptococcus pneumoniae

Class: Carbohydrate metabolism

Member: UTP--glucose-1-phosphate uridylyltransferase, gene cap3C, UniProt Q54800, EC 2.7.7.9
  alpha-D-glucose 1-phosphate + UTP + H(+) = UDP-alpha-D-glucose + diphosphate [RHEA:19889]
